Organism: Mus musculus

Ligands in cell-cell communication lists:
- Bmp4 (Bone morphogenetic protein 4): listed by NicheNet v1; predicted
- Gdf1 (Embryonic growth/differentiation factor 1): listed by NicheNet v1; predicted
- Gdf3 (Growth/differentiation factor 3): listed by NicheNet v1; predicted

Receptor: Tsku
Protein name: Tsukushi